# LTP5, pathogenesis-related protein LTP5 (Arabidopsis thaliana)

Lipid-related gene in the LIPID MAPS Proteome Database (LMP010672). Gene ID 824323. UniProt Q9XFS7.

Synonyms: lipid transfer protein 5; LTP5; T18N14.5
Alternate names: pathogenesis-related protein LTP5
Summary: Predicted to encode a PR (pathogenesis-related) protein. Belongs to the lipid transfer protein (PR-14) family with the following members: At2g38540/LTP1, At2g38530/LTP2, At5g59320/LTP3, At5g59310/LTP4, At3g51600/LTP5, At3g08770/LTP6, At2g15050/LTP7, At2g18370/LTP8, At2g15325/LTP9, At5g01870/LTP10, At4g33355/LTP11, At3g51590/LTP12, At5g44265/LTP13, At5g62065/LTP14, At4g08530/LTP15.
Function: Plant non-specific lipid-transfer proteins transfer phospholipids as well as galactolipids across membranes. May play a role in wax or cutin deposition in the cell walls of expanding epidermal cells and certain secretory tissues (By similarity). {ECO:0000250}.
Similarity: Belongs to the plant LTP family. {ECO:0000305}.
GO function: lipid binding (IEA)
GO process: lipid transport (IEA)
GO component: cell wall (IDA); plasmodesma (IDA)
Domains: Bifunctional inhibitor/plant lipid transfer protein/seed storage helical domain; Plant lipid transfer protein/Par allergen